butylparaben (part 1 of 2)
Rattus norvegicus, Comparative Toxicogenomics Database, MeSH C038091

Butylparaben results in increased expression of mRNA:
- Cyp19a1, Dnmt3a, Dnmt3b, Esr1, Esr2 (PMID 26888303)
- Amh, Foxl2, Kitlg, Star (PMID 22777679)
- Nr1i2, Nr1i3, Ppara (PMID 31472229)
- Pgr, S100g (PMID 19654335)
- Tpo (PMID 32798586)

Butylparaben results in decreased expression of mRNA:
- Ar, Cyp11a1, Sult1e1 (PMID 26888303)
- Esr2, Star, Tspo (PMID 18648085)
- Cyp19a1, Nr5a1 (PMID 27122241)
- Esr1 (PMID 19654335)

Butylparaben results in decreased activity of protein:
- Cyp1a1, Cyp1a2, Cyp2b1, Cyp2c11, Cyp2e1, Cyp3a62 (PMID 27432241)
- Cat (PMID 29350491)
- Dio1 (PMID 32798586)
- Faah (PMID 27659731)

Butylparaben results in decreased expression of protein:
- Ar, Fshb, Lhb (PMID 27444704)
- Cyp11a1, Star, Sult1e1 (PMID 26888303)
- Esr1 (PMID 19654335)

Butylparaben results in increased expression of protein:
- Pgr, S100g (PMID 19654335)
- Esr1 (PMID 26888303)
- Tshb (PMID 32798586)

Butylparaben binds to protein:
- Ar (PMID 20371976)
- Esr1 (PMID 15204698)
- Esr2 (PMID 20132880)

Butylparaben affects the expression of protein:
- Ar, Cyp19a1 (PMID 26888303)

Butylparaben affects the expression of mRNA:
- Cyp11a1 (PMID 22777679)
- Dio1 (PMID 32798586)

Butylparaben results in decreased secretion of protein:
- Fshb, Lhb (PMID 29350491)

Butylparaben results in decreased methylation of promoter:
- Esr1 (PMID 26888303)

Butylparaben results in increased secretion of protein:
- Fshb (PMID 28208728)

Butylparaben results in increased activity of protein:
- Tpo (PMID 32798586)

Interactions in context:
- [bisphenol A co-treated with enzacamene co-treated with octylmethoxycinnamate co-treated with butylparaben] results in increased expression of ABAT mRNA (PMID 25607892)
- [bisphenol A co-treated with enzacamene co-treated with octylmethoxycinnamate co-treated with butylparaben co-treated with Androgen Antagonists co-treated with Acetaminophen] results in decreased expression of ACTN1 mRNA (PMID 25607892)
- [bisphenol A co-treated with enzacamene co-treated with octylmethoxycinnamate co-treated with butylparaben co-treated with Androgen Antagonists co-treated with Acetaminophen] results in decreased expression of ADAM17 mRNA (PMID 25607892)
- [bisphenol A co-treated with enzacamene co-treated with octylmethoxycinnamate co-treated with butylparaben] results in increased expression of ADAM17 mRNA (PMID 25607892)
- [Plasticizers co-treated with Fungicides, Industrial co-treated with Linuron co-treated with enzacamene co-treated with octylmethoxycinnamate co-treated with Dichlorodiphenyl Dichloroethylene co-treated with butylparaben co-treated with Acetaminophen] results in decreased expression of AVP mRNA (PMID 34383603)
- [bisphenol A co-treated with enzacamene co-treated with octylmethoxycinnamate co-treated with butylparaben] results in decreased expression of BDNF mRNA (PMID 25607892)
- [bisphenol A co-treated with enzacamene co-treated with octylmethoxycinnamate co-treated with butylparaben co-treated with Androgen Antagonists co-treated with Acetaminophen] results in decreased expression of BSN mRNA (PMID 25607892)
- [bisphenol A co-treated with enzacamene co-treated with octylmethoxycinnamate co-treated with butylparaben] results in increased expression of CACNA1A mRNA (PMID 25607892)
- [bisphenol A co-treated with enzacamene co-treated with octylmethoxycinnamate co-treated with butylparaben co-treated with Androgen Antagonists co-treated with Acetaminophen] affects the expression of CACNA1C mRNA (PMID 25607892)
- [bisphenol A co-treated with enzacamene co-treated with octylmethoxycinnamate co-treated with butylparaben] results in decreased expression of CACNA1C mRNA (PMID 25607892)
- [bisphenol A co-treated with enzacamene co-treated with octylmethoxycinnamate co-treated with butylparaben co-treated with Androgen Antagonists co-treated with Acetaminophen] results in increased expression of CACNA1D mRNA (PMID 25607892)
- [bisphenol A co-treated with enzacamene co-treated with octylmethoxycinnamate co-treated with butylparaben] results in increased expression of CACNA1D mRNA (PMID 25607892)
- [bisphenol A co-treated with enzacamene co-treated with octylmethoxycinnamate co-treated with butylparaben] results in decreased expression of CACNA1E mRNA (PMID 25607892)
- [bisphenol A co-treated with enzacamene co-treated with octylmethoxycinnamate co-treated with butylparaben] results in decreased expression of CACNA1F mRNA (PMID 25607892)
- [bisphenol A co-treated with enzacamene co-treated with octylmethoxycinnamate co-treated with butylparaben co-treated with Androgen Antagonists co-treated with Acetaminophen] results in decreased expression of CACNA1G mRNA (PMID 25607892)
- [bisphenol A co-treated with enzacamene co-treated with octylmethoxycinnamate co-treated with butylparaben] results in increased expression of CACNA1G mRNA (PMID 25607892)
- [bisphenol A co-treated with enzacamene co-treated with octylmethoxycinnamate co-treated with butylparaben] results in decreased expression of CACNA1H mRNA (PMID 25607892)
- [bisphenol A co-treated with enzacamene co-treated with octylmethoxycinnamate co-treated with butylparaben co-treated with Androgen Antagonists co-treated with Acetaminophen] results in decreased expression of CACNA1I mRNA (PMID 25607892)
- [bisphenol A co-treated with enzacamene co-treated with octylmethoxycinnamate co-treated with butylparaben co-treated with Androgen Antagonists co-treated with Acetaminophen] results in increased expression of CACNA2D1 mRNA (PMID 25607892)
- [bisphenol A co-treated with enzacamene co-treated with octylmethoxycinnamate co-treated with butylparaben] results in decreased expression of CACNA2D1 mRNA (PMID 25607892)
- [bisphenol A co-treated with enzacamene co-treated with octylmethoxycinnamate co-treated with butylparaben co-treated with Androgen Antagonists co-treated with Acetaminophen] results in increased expression of CACNA2D2 mRNA (PMID 25607892)
- [bisphenol A co-treated with enzacamene co-treated with octylmethoxycinnamate co-treated with butylparaben] results in increased expression of CACNA2D2 mRNA (PMID 25607892)
- [bisphenol A co-treated with enzacamene co-treated with octylmethoxycinnamate co-treated with butylparaben co-treated with Androgen Antagonists co-treated with Acetaminophen] affects the expression of CACNA2D3 mRNA (PMID 25607892)
- [bisphenol A co-treated with enzacamene co-treated with octylmethoxycinnamate co-treated with butylparaben] results in increased expression of CACNA2D3 mRNA (PMID 25607892)
- [bisphenol A co-treated with enzacamene co-treated with octylmethoxycinnamate co-treated with butylparaben] results in increased expression of CACNB1 mRNA (PMID 25607892)
- [bisphenol A co-treated with enzacamene co-treated with octylmethoxycinnamate co-treated with butylparaben co-treated with Androgen Antagonists co-treated with Acetaminophen] results in decreased expression of CACNB2 mRNA (PMID 25607892)
- [bisphenol A co-treated with enzacamene co-treated with octylmethoxycinnamate co-treated with butylparaben] results in increased expression of CACNB2 mRNA (PMID 25607892)
- [bisphenol A co-treated with enzacamene co-treated with octylmethoxycinnamate co-treated with butylparaben co-treated with Androgen Antagonists co-treated with Acetaminophen] results in increased expression of CACNB3 mRNA (PMID 25607892)
- [bisphenol A co-treated with enzacamene co-treated with octylmethoxycinnamate co-treated with butylparaben] results in increased expression of CACNB3 mRNA (PMID 25607892)
- [bisphenol A co-treated with enzacamene co-treated with octylmethoxycinnamate co-treated with butylparaben] results in increased expression of CACNG2 mRNA (PMID 25607892)
- [bisphenol A co-treated with enzacamene co-treated with octylmethoxycinnamate co-treated with butylparaben] results in decreased expression of CACNG5 mRNA (PMID 25607892)
- [bisphenol A co-treated with enzacamene co-treated with octylmethoxycinnamate co-treated with butylparaben co-treated with Androgen Antagonists co-treated with Acetaminophen] results in decreased expression of CACNG6 mRNA (PMID 25607892)
- [bisphenol A co-treated with enzacamene co-treated with octylmethoxycinnamate co-treated with butylparaben] results in decreased expression of CACNG6 mRNA (PMID 25607892)
- [bisphenol A co-treated with enzacamene co-treated with octylmethoxycinnamate co-treated with butylparaben] results in decreased expression of CACNG8 mRNA (PMID 25607892)
- [bisphenol A co-treated with enzacamene co-treated with octylmethoxycinnamate co-treated with butylparaben co-treated with Androgen Antagonists co-treated with Acetaminophen] results in increased expression of CAMK2B mRNA (PMID 25607892)
- [Plasticizers co-treated with Fungicides, Industrial co-treated with Linuron co-treated with enzacamene co-treated with octylmethoxycinnamate co-treated with Dichlorodiphenyl Dichloroethylene co-treated with butylparaben co-treated with Acetaminophen] results in increased expression of CARTPT mRNA (PMID 34383603)
- [bisphenol A co-treated with enzacamene co-treated with octylmethoxycinnamate co-treated with butylparaben] affects the expression of CASK mRNA (PMID 25607892)
- [bisphenol A co-treated with enzacamene co-treated with octylmethoxycinnamate co-treated with butylparaben co-treated with Androgen Antagonists co-treated with Acetaminophen] results in decreased expression of CASK mRNA (PMID 25607892)
- butylparaben inhibits the reaction [Triclosan results in increased activity of CAT protein] (PMID 29350491)
- [bisphenol A co-treated with enzacamene co-treated with octylmethoxycinnamate co-treated with butylparaben co-treated with Androgen Antagonists co-treated with Acetaminophen] results in decreased expression of CD44 mRNA (PMID 25607892)
- [bisphenol A co-treated with enzacamene co-treated with octylmethoxycinnamate co-treated with butylparaben] results in decreased expression of CD44 mRNA (PMID 25607892)
- [bisphenol A co-treated with enzacamene co-treated with octylmethoxycinnamate co-treated with butylparaben] affects the expression of CHRDL1 mRNA (PMID 25607892)
- [bisphenol A co-treated with enzacamene co-treated with octylmethoxycinnamate co-treated with butylparaben co-treated with Androgen Antagonists co-treated with Acetaminophen] results in decreased expression of CNTN3 mRNA (PMID 25607892)
- [bisphenol A co-treated with enzacamene co-treated with octylmethoxycinnamate co-treated with butylparaben co-treated with Androgen Antagonists co-treated with Acetaminophen] results in decreased expression of CNTN4 mRNA (PMID 25607892)
- [bisphenol A co-treated with enzacamene co-treated with octylmethoxycinnamate co-treated with butylparaben] results in decreased expression of COPS2 mRNA (PMID 25607892)
- [Plasticizers co-treated with Fungicides, Industrial co-treated with Linuron co-treated with enzacamene co-treated with octylmethoxycinnamate co-treated with Dichlorodiphenyl Dichloroethylene co-treated with butylparaben co-treated with Acetaminophen] affects the expression of CRH mRNA (PMID 34383603)
- [bisphenol A co-treated with enzacamene co-treated with octylmethoxycinnamate co-treated with butylparaben] results in decreased expression of CYP11B1 mRNA (PMID 25607892)
- [bisphenol A co-treated with enzacamene co-treated with octylmethoxycinnamate co-treated with butylparaben co-treated with Androgen Antagonists co-treated with Acetaminophen] results in increased expression of CYP17A1 mRNA (PMID 25607892)
- [bisphenol A co-treated with enzacamene co-treated with octylmethoxycinnamate co-treated with butylparaben] affects the expression of CYP19A1 mRNA (PMID 25607892)
- [bisphenol A co-treated with enzacamene co-treated with octylmethoxycinnamate co-treated with butylparaben co-treated with Androgen Antagonists co-treated with Acetaminophen] results in increased expression of CYP19A1 mRNA (PMID 25607892)
- [bisphenol A co-treated with enzacamene co-treated with octylmethoxycinnamate co-treated with butylparaben co-treated with Androgen Antagonists co-treated with Acetaminophen] results in decreased expression of DCC mRNA (PMID 25607892)
- [bisphenol A co-treated with enzacamene co-treated with octylmethoxycinnamate co-treated with butylparaben] results in decreased expression of DLG1 mRNA (PMID 25607892)
- [bisphenol A co-treated with enzacamene co-treated with octylmethoxycinnamate co-treated with butylparaben co-treated with Androgen Antagonists co-treated with Acetaminophen] results in decreased expression of DLG4 mRNA (PMID 25607892)
- [bisphenol A co-treated with enzacamene co-treated with octylmethoxycinnamate co-treated with butylparaben] results in decreased expression of DLG4 mRNA (PMID 25607892)
- [bisphenol A co-treated with enzacamene co-treated with octylmethoxycinnamate co-treated with butylparaben] results in increased expression of DLG4 mRNA (PMID 25607892)
- [bisphenol A co-treated with enzacamene co-treated with octylmethoxycinnamate co-treated with butylparaben co-treated with Androgen Antagonists co-treated with Acetaminophen] results in increased expression of DLGAP3 mRNA (PMID 25607892)
- [bisphenol A co-treated with enzacamene co-treated with octylmethoxycinnamate co-treated with butylparaben] results in decreased expression of DLGAP3 mRNA (PMID 25607892)
- [Plasticizers co-treated with Fungicides, Industrial co-treated with Linuron co-treated with enzacamene co-treated with octylmethoxycinnamate co-treated with Dichlorodiphenyl Dichloroethylene co-treated with butylparaben co-treated with Acetaminophen] results in decreased expression of DNM1 mRNA (PMID 34383603)
- [bisphenol A co-treated with enzacamene co-treated with octylmethoxycinnamate co-treated with butylparaben co-treated with Androgen Antagonists co-treated with Acetaminophen] results in decreased expression of DNMT3A mRNA (PMID 25607892)
- [bisphenol A co-treated with enzacamene co-treated with octylmethoxycinnamate co-treated with butylparaben] results in increased expression of DPP6 mRNA (PMID 25607892)
- [bisphenol A co-treated with enzacamene co-treated with octylmethoxycinnamate co-treated with butylparaben co-treated with Androgen Antagonists co-treated with Acetaminophen] results in decreased expression of EGF mRNA (PMID 25607892)
- [bisphenol A co-treated with enzacamene co-treated with octylmethoxycinnamate co-treated with butylparaben co-treated with Androgen Antagonists co-treated with Acetaminophen] results in decreased expression of ERBB2 mRNA (PMID 25607892)
- [bisphenol A co-treated with enzacamene co-treated with octylmethoxycinnamate co-treated with butylparaben co-treated with Androgen Antagonists co-treated with Acetaminophen] results in decreased expression of ERBB3 mRNA (PMID 25607892)
- [bisphenol A co-treated with enzacamene co-treated with octylmethoxycinnamate co-treated with butylparaben] results in decreased expression of ERBB3 mRNA (PMID 25607892)
- [bisphenol A co-treated with enzacamene co-treated with octylmethoxycinnamate co-treated with butylparaben] affects the expression of ERBB4 mRNA (PMID 25607892)
- [bisphenol A co-treated with enzacamene co-treated with octylmethoxycinnamate co-treated with butylparaben co-treated with Androgen Antagonists co-treated with Acetaminophen] results in decreased expression of ERBB4 mRNA (PMID 25607892)
- [bisphenol A co-treated with enzacamene co-treated with octylmethoxycinnamate co-treated with butylparaben co-treated with Androgen Antagonists co-treated with Acetaminophen] results in increased expression of ERBB4 mRNA (PMID 25607892)
- [bisphenol A co-treated with enzacamene co-treated with octylmethoxycinnamate co-treated with butylparaben] results in decreased expression of ERBB4 mRNA (PMID 25607892)
- butylparaben inhibits the reaction [Estradiol binds to ESR1 protein] (PMID 15204698)
- Fulvestrant inhibits the reaction [butylparaben results in decreased expression of ESR1 mRNA] (PMID 19654335)
- Fulvestrant inhibits the reaction [butylparaben results in decreased expression of ESR1 protein] (PMID 19654335)
- [Plasticizers co-treated with Fungicides, Industrial co-treated with Linuron co-treated with enzacamene co-treated with octylmethoxycinnamate co-treated with Dichlorodiphenyl Dichloroethylene co-treated with butylparaben co-treated with Acetaminophen] results in decreased expression of ESR1 mRNA (PMID 34383603)
- [bisphenol A co-treated with enzacamene co-treated with octylmethoxycinnamate co-treated with butylparaben] results in decreased expression of FGFR1 mRNA (PMID 25607892)
- [bisphenol A co-treated with enzacamene co-treated with octylmethoxycinnamate co-treated with butylparaben] results in decreased expression of FGFR2 mRNA (PMID 25607892)
- [bisphenol A co-treated with enzacamene co-treated with octylmethoxycinnamate co-treated with butylparaben] affects the expression of FYN mRNA (PMID 25607892)
- [bisphenol A co-treated with enzacamene co-treated with octylmethoxycinnamate co-treated with butylparaben co-treated with Androgen Antagonists co-treated with Acetaminophen] results in decreased expression of GABRA4 mRNA (PMID 25607892)
- [bisphenol A co-treated with enzacamene co-treated with octylmethoxycinnamate co-treated with butylparaben co-treated with Androgen Antagonists co-treated with Acetaminophen] results in decreased expression of GABRB1 mRNA (PMID 25607892)
- [bisphenol A co-treated with enzacamene co-treated with octylmethoxycinnamate co-treated with butylparaben co-treated with Androgen Antagonists co-treated with Acetaminophen] results in decreased expression of GLS mRNA (PMID 25607892)
- [bisphenol A co-treated with enzacamene co-treated with octylmethoxycinnamate co-treated with butylparaben] results in decreased expression of GLS mRNA (PMID 25607892)
- [bisphenol A co-treated with enzacamene co-treated with octylmethoxycinnamate co-treated with butylparaben co-treated with Androgen Antagonists co-treated with Acetaminophen] results in decreased expression of GRIA2 mRNA (PMID 25607892)
- [bisphenol A co-treated with enzacamene co-treated with octylmethoxycinnamate co-treated with butylparaben co-treated with Androgen Antagonists co-treated with Acetaminophen] results in decreased expression of GRIA4 mRNA (PMID 25607892)
- [bisphenol A co-treated with enzacamene co-treated with octylmethoxycinnamate co-treated with butylparaben] results in decreased expression of GRIA4 mRNA (PMID 25607892)
- [Plasticizers co-treated with Fungicides, Industrial co-treated with Linuron co-treated with enzacamene co-treated with octylmethoxycinnamate co-treated with Dichlorodiphenyl Dichloroethylene co-treated with butylparaben co-treated with Acetaminophen] results in decreased expression of GRID2 mRNA (PMID 34383603)
- [bisphenol A co-treated with enzacamene co-treated with octylmethoxycinnamate co-treated with butylparaben co-treated with Androgen Antagonists co-treated with Acetaminophen] results in decreased expression of GRIK2 mRNA (PMID 25607892)
- [bisphenol A co-treated with enzacamene co-treated with octylmethoxycinnamate co-treated with butylparaben] results in increased expression of GRIK2 mRNA (PMID 25607892)
- [bisphenol A co-treated with enzacamene co-treated with octylmethoxycinnamate co-treated with butylparaben] results in decreased expression of GRIK4 mRNA (PMID 25607892)
- [bisphenol A co-treated with enzacamene co-treated with octylmethoxycinnamate co-treated with butylparaben] results in increased expression of GRIK5 mRNA (PMID 25607892)
- [bisphenol A co-treated with enzacamene co-treated with octylmethoxycinnamate co-treated with butylparaben co-treated with Androgen Antagonists co-treated with Acetaminophen] results in increased expression of GRIN1 mRNA (PMID 25607892)
- [bisphenol A co-treated with enzacamene co-treated with octylmethoxycinnamate co-treated with butylparaben] results in increased expression of GRIN1 mRNA (PMID 25607892)
- [bisphenol A co-treated with enzacamene co-treated with octylmethoxycinnamate co-treated with butylparaben] results in decreased expression of GRIN2B mRNA (PMID 25607892)
- [bisphenol A co-treated with enzacamene co-treated with octylmethoxycinnamate co-treated with butylparaben] results in decreased expression of GRIN2C mRNA (PMID 25607892)
- [bisphenol A co-treated with enzacamene co-treated with octylmethoxycinnamate co-treated with butylparaben co-treated with Androgen Antagonists co-treated with Acetaminophen] results in decreased expression of GRIN2D mRNA (PMID 25607892)
- [bisphenol A co-treated with enzacamene co-treated with octylmethoxycinnamate co-treated with butylparaben] results in increased expression of GRIN2D mRNA (PMID 25607892)
- [Plasticizers co-treated with Fungicides, Industrial co-treated with Linuron co-treated with enzacamene co-treated with octylmethoxycinnamate co-treated with Dichlorodiphenyl Dichloroethylene co-treated with butylparaben co-treated with Acetaminophen] results in decreased expression of GRIN2D mRNA (PMID 34383603)
- [bisphenol A co-treated with enzacamene co-treated with octylmethoxycinnamate co-treated with butylparaben] results in decreased expression of GRIN3A mRNA (PMID 25607892)
- [bisphenol A co-treated with enzacamene co-treated with octylmethoxycinnamate co-treated with butylparaben co-treated with Androgen Antagonists co-treated with Acetaminophen] results in decreased expression of GRIP1 mRNA (PMID 25607892)
- [bisphenol A co-treated with enzacamene co-treated with octylmethoxycinnamate co-treated with butylparaben co-treated with Androgen Antagonists co-treated with Acetaminophen] results in increased expression of HES6 mRNA (PMID 25607892)
- zinc chloride inhibits the reaction [butylparaben results in increased secretion of HEXB protein] (PMID 15272608)
- [bisphenol A co-treated with enzacamene co-treated with octylmethoxycinnamate co-treated with butylparaben] results in decreased expression of HR mRNA (PMID 25607892)
- [bisphenol A co-treated with enzacamene co-treated with octylmethoxycinnamate co-treated with butylparaben co-treated with Androgen Antagonists co-treated with Acetaminophen] results in increased expression of HSD17B10 mRNA (PMID 25607892)
- [bisphenol A co-treated with enzacamene co-treated with octylmethoxycinnamate co-treated with butylparaben co-treated with Androgen Antagonists co-treated with Acetaminophen] results in decreased expression of HSD17B8 mRNA (PMID 25607892)
- [bisphenol A co-treated with enzacamene co-treated with octylmethoxycinnamate co-treated with butylparaben] results in decreased expression of HSD3B6 mRNA (PMID 25607892)
- [bisphenol A co-treated with enzacamene co-treated with octylmethoxycinnamate co-treated with butylparaben co-treated with Androgen Antagonists co-treated with Acetaminophen] results in increased expression of IGF1R mRNA (PMID 25607892)
- [bisphenol A co-treated with enzacamene co-treated with octylmethoxycinnamate co-treated with butylparaben] results in decreased expression of IGF2R mRNA (PMID 25607892)
- [bisphenol A co-treated with enzacamene co-treated with octylmethoxycinnamate co-treated with butylparaben co-treated with Androgen Antagonists co-treated with Acetaminophen] results in decreased expression of IL1RAPL1 mRNA (PMID 25607892)
- [bisphenol A co-treated with enzacamene co-treated with octylmethoxycinnamate co-treated with butylparaben] results in increased expression of JAG1 mRNA (PMID 25607892)
- [Plasticizers co-treated with Fungicides, Industrial co-treated with Linuron co-treated with enzacamene co-treated with octylmethoxycinnamate co-treated with Dichlorodiphenyl Dichloroethylene co-treated with butylparaben co-treated with Acetaminophen] results in decreased expression of KISS1 mRNA (PMID 34383603)
- butylparaben promotes the reaction [Triclosan results in decreased secretion of LHB protein] (PMID 29350491)
- Triclosan promotes the reaction [butylparaben results in decreased secretion of LHB protein] (PMID 29350491)
- [bisphenol A co-treated with enzacamene co-treated with octylmethoxycinnamate co-treated with butylparaben] results in increased expression of LIN7A mRNA (PMID 25607892)
- [bisphenol A co-treated with enzacamene co-treated with octylmethoxycinnamate co-treated with butylparaben co-treated with Androgen Antagonists co-treated with Acetaminophen] results in decreased expression of MAGI2 mRNA (PMID 25607892)
- [bisphenol A co-treated with enzacamene co-treated with octylmethoxycinnamate co-treated with butylparaben] results in increased expression of MAGI2 mRNA (PMID 25607892)
- [bisphenol A co-treated with enzacamene co-treated with octylmethoxycinnamate co-treated with butylparaben co-treated with Androgen Antagonists co-treated with Acetaminophen] results in decreased expression of MDGA2 mRNA (PMID 25607892)
- [bisphenol A co-treated with enzacamene co-treated with octylmethoxycinnamate co-treated with butylparaben] results in increased expression of MDGA2 mRNA (PMID 25607892)
- [bisphenol A co-treated with enzacamene co-treated with octylmethoxycinnamate co-treated with butylparaben] results in increased expression of MET mRNA (PMID 25607892)
- [enzacamene co-treated with octylmethoxycinnamate co-treated with bisphenol A co-treated with butylparaben] results in increased expression of MMP3 mRNA (PMID 25305543)
- [bisphenol A co-treated with enzacamene co-treated with octylmethoxycinnamate co-treated with butylparaben co-treated with Androgen Antagonists co-treated with Acetaminophen] results in decreased expression of NF1 mRNA (PMID 25607892)
- [bisphenol A co-treated with enzacamene co-treated with octylmethoxycinnamate co-treated with butylparaben] results in decreased expression of NF1 mRNA (PMID 25607892)
- [bisphenol A co-treated with enzacamene co-treated with octylmethoxycinnamate co-treated with butylparaben co-treated with Androgen Antagonists co-treated with Acetaminophen] results in increased expression of NLGN1 mRNA (PMID 25607892)
- [bisphenol A co-treated with enzacamene co-treated with octylmethoxycinnamate co-treated with butylparaben] results in decreased expression of NLGN1 mRNA (PMID 25607892)
- [bisphenol A co-treated with enzacamene co-treated with octylmethoxycinnamate co-treated with butylparaben] results in increased expression of NLGN1 mRNA (PMID 25607892)
- [bisphenol A co-treated with enzacamene co-treated with octylmethoxycinnamate co-treated with butylparaben co-treated with Androgen Antagonists co-treated with Acetaminophen] results in increased expression of NOTCH2 mRNA (PMID 25607892)
- [bisphenol A co-treated with enzacamene co-treated with octylmethoxycinnamate co-treated with butylparaben] results in decreased expression of NOTCH2 mRNA (PMID 25607892)
- [bisphenol A co-treated with enzacamene co-treated with octylmethoxycinnamate co-treated with butylparaben co-treated with Androgen Antagonists co-treated with Acetaminophen] results in increased expression of NOTCH4 mRNA (PMID 25607892)
